Text mining of the figure suggests these Homo sapiens genes: SMC3

Caption: Principle of an E. coli two-hybrid system based on functional complementation of CyaA fragments. (Upper) Schematic of the basic principle of in vivo complementation between the two fragments of the catalytic domain of B. pertussis adenylate cyclase. The two boxes represent the T25 and T18 fragments corresponding to amino acids 1–224 and 225–399 of the CyaA protein. In A, the full-length catalytic domain (residues 1–399), when expressed in E. coli, exhibits a basal calmodulin-independent activity that results in cAMP synthesis. In B, the two fragments, T25 and T18, when coexpressed as independent polypeptides, are unable to interact and no cAMP synthesis occurs. In C, the two fragments, fused to two interacting proteins, X and Y, are brought into close proximity, resulting in functional complementation followed by cAMP production. (Lower) Schematic of the readout of the complementation. cAMP, synthesized in an E. coli cya strain by the complementing T25 and T18 pairs, binds to the catabolite gene activator protein, CAP. The cAMP/CAP complex then can recognize specific promoters and switch on the transcription of the corresponding genes. These reporter genes can be either natural E. coli genes, such as lacZ or mal genes, or synthetic ones, such as antibiotic-resistance genes fused to a cAMP/CAP-dependent promoter.
Paper: A bacterial two-hybrid system based on a reconstituted signal transduction pathway. Gouzel Karimova, et al. Proc Natl Acad Sci U S A. 1998 May 12;95(10):5752-5756. PMC20451, F1
Pathway figure: Principle of an E
